(R)-pantothenate biosynthesis in Shewanella baltica (strain OS195)

Class: Cofactor biosynthesis

Sub-pathway: (R)-pantothenate from (R)-pantoate and beta-alanine
Step 1 of 1: Pantothenate synthetase, gene panC (Sbal195_0879), UniProt A9L2H4, EC 6.3.2.1
  (R)-pantoate + beta-alanine + ATP = (R)-pantothenate + AMP + diphosphate + H(+) [RHEA:10912]
  Location: Cytoplasm
  Function: Catalyzes the condensation of pantoate with beta-alanine in an ATP-dependent reaction via a pantoyl-adenylate intermediate.
  Evidence for the pathway: by sequence model
